Automatic matches of the figure's words to Homo sapiens gene names (unchecked): KLK15, ACACB, ACACA, TYRP1

Caption: A working model for the integrated regulation of ethylene production and germination of S. humilis seeds under the acidic conditions of tropical soils. The illustration shows the progression of S. humilis seed from sowing to final seed germination. The seed begins to produce ethylene following sowing at the rate dependent of soil pH. Hence, soil with pH < 5.0 acts as a strong signal that regulates ethylene biosynthesis by an increase in 1-aminocyclopropane-1-carboxylic acid (ACC) synthase activity, which leads to elevated concentration of cellular ACC. Low soil pH-induce ethylene production also appears to depend on the ACC oxidase activity (ACO). Once the radicle has emerged, elongation growth occurs at a rate determined by ethylene and indole-3-acetic acid (IAA) concentrations. Interestingly the ethylene-induced production of auxin appears to be associated with tryptophan (Trp) concentration and the subsequent synthesis of IAA via tryptophan aminotransferase (TA), TA-related (TARs) and flavin-containing monooxygenase family proteins (YUCCA). Thus downward growth in response to low soil pH (< 5.0) facilities the radicle tip penetrating into the soil. Additionally, the ethylene signaling pathway most likely regulates upward hypocotyl growth. A high pH (> 5.0) condition should not produce the same effect. SAM, S-adenosyl methionine. 3-IPA, indole-3-pyruvic acid.
Paper: Low soil pH modulates ethylene biosynthesis and germination response of Stylosanthes humilis seeds. Fred A. L. Brito, et al. Plant Signal Behav. 2018;13(5):e1460186. PMC6103276, F1
Pathway figure: A working model for the integrated regulation of ethylene production and germination of S
